RHEA:12885: tRNA-queuosine alpha-mannosyltransferase

Enzyme classification: EC 2.4.1.110, tRNA-queuosine alpha-mannosyltransferase
Equation: queuosine(34) in tRNA(Asp) + GDP-alpha-D-mannose = O-4''-alpha-D-mannosylqueuosine(34) in tRNA(Asp) + GDP + H(+)
Left side:
- queuosine(34) in tRNA(Asp): GENERIC:18572; reactive part queuosine 5'-phosphate residue (CHEBI:194431, position 34)
- GDP-alpha-D-mannose [GDP-α-D-mannose(2−)]: CHEBI:57527; formula C16H23N5O16P2, charge -2; SMILES Nc1nc2c(ncn2[C@@H]2O[C@H](COP(=O)([O-])OP(=O)([O-])O[C@H]3O[C@H](CO)[C@@H](O)[C@H](O)[C@@H]3O)[C@@H](O)[C@H]2O)c(=O)[nH]1
Right side:
- O-4''-alpha-D-mannosylqueuosine(34) in tRNA(Asp): GENERIC:18581; reactive part alpha-D-mannosyl-4''-O-queuosine 5'-phosphate residue (CHEBI:194442, position 34)
- GDP [GDP(3−)]: CHEBI:58189; formula C10H12N5O11P2, charge -3; SMILES Nc1nc2c(ncn2[C@@H]2O[C@H](COP(=O)([O-])OP(=O)([O-])[O-])[C@@H](O)[C@H]2O)c(=O)[nH]1
- H(+) [hydron]: CHEBI:15378; formula H, charge 1; SMILES [H+]
Reaction SMILES (left to right): *O[C@H]1[C@@H](O)[C@H](N2C=C(CN[C@H]3C=C[C@H](O)[C@@H]3O)C3=C2N=C(N)NC3=O)O[C@@H]1COP(*)(=O)[O-].NC1=NC2=C(N=CN2[C@@H]2O[C@H](COP(=O)([O-])OP(=O)([O-])O[C@H]3O[C@H](CO)[C@@H](O)[C@H](O)[C@@H]3O)[C@@H](O)[C@H]2O)C(=O)N1>>*O[C@H]1[C@@H](O)[C@H](N2C=C(CN[C@H]3C=C[C@H](O[C@H]4O[C@H](CO)[C@@H](O)[C@H](O)[C@@H]4O)[C@@H]3O)C3=C2N=C(N)NC3=O)O[C@@H]1COP(*)(=O)[O-].NC1=NC2=C(N=CN2[C@@H]2O[C@H](COP(=O)([O-])OP(=O)([O-])[O-])[C@@H](O)[C@H]2O)C(=O)N1.[H+]
Status: approved, chemically balanced.
Gene Ontology function: GO:0016438 tRNA-queuosine(34) beta-mannosyltransferase activity
Cross-references: MetaCyc 2.4.1.110-RXN; KEGG R04082

Enzymes curated in Swiss-Prot (9 proteins, 9 organisms):
- Homo sapiens (Human): QTMAN, tRNA-queuosine alpha-mannosyltransferase (Q4AE62; physiological direction left-to-right; experimental; PMID:37992713)
- Rattus norvegicus (Rat): Qtman, tRNA-queuosine alpha-mannosyltransferase (Q53E76; physiological direction left-to-right; experimental; PMID:37992713)
- Bos taurus (Bovine): QTMAN, tRNA-queuosine alpha-mannosyltransferase (Q08DA7; physiological direction left-to-right; by similarity)
- Danio rerio (Zebrafish) (Brachydanio rerio): qtman, tRNA-queuosine alpha-mannosyltransferase (Q568B7; physiological direction left-to-right; by similarity)
- Drosophila melanogaster (Fruit fly): CG15914, tRNA-queuosine alpha-mannosyltransferase (Q9VXN0; physiological direction left-to-right; by similarity)
- Gallus gallus (Chicken): QTMAN, tRNA-queuosine alpha-mannosyltransferase (Q5ZI40; physiological direction left-to-right; by similarity)
- Mus musculus (Mouse): Qtman, tRNA-queuosine alpha-mannosyltransferase (Q8BW56; physiological direction left-to-right; by similarity)
- Xenopus laevis (African clawed frog): qtman, tRNA-queuosine alpha-mannosyltransferase (Q4V7R4; physiological direction left-to-right; by similarity)
- Xenopus tropicalis (Western clawed frog) (Silurana tropicalis): qtman, tRNA-queuosine alpha-mannosyltransferase (Q66K99; physiological direction left-to-right; by similarity)

Literature: PMID:37992713, PMID:20603, PMID:34880214
